EC 3.2.2.6: ADP-ribosyl cyclase/cyclic ADP-ribose hydrolase (BRENDA) (part 1 of 2)
Reaction: cyclic ADP-ribose + H2O = ADP-D-ribose
Class: Hydrolases > Glycosylases > Hydrolysing N-glycosyl compounds
Synonyms: ADP-ribosyl cyclase, ADPR cyclase, bCD38, CD38, CD38/NAD+ glycohydrolase, NAD(P) nucleosidase, NAD(P)+ glycohydrolase, NAD(P)+-glycohydrolase, NAD(P)-glycohydrolase, NAD(P)ase, NAD+ glycohydrolase, NADase, nicotinamide adenine dinucleotide (phosphate) glycohydrolase, nicotinamide adenine dinucleotide (phosphate) nucleosidase, nucleosidase, nicotinamide adenine dinucleotide (phosphate), triphosphopyridine nucleotidase
BRENDA pathways: NAD metabolism
KEGG pathways: Nicotinate and nicotinamide metabolism
MetaCyc pathways: NAD salvage (plants); NAD salvage pathway I (PNC VI cycle)

Yamasaki, N.; Mori, I.; Takakuwa, M. Purification and some properties of NAD(P)+ glycohydrolase from Saccharomyces cerevisiae (1982), J. Ferment. Technol., 60, 131-137.
Organisms: Saccharomyces cerevisiae
Substrates and products: NAD+ -> cyclic ADP-ribose + nicotinamide; NADP+ + H2O -> nicotinamide + ADPribose-phosphate
Inhibitors (-): Hg2+ (10 mM HgCl2, 70% inhibition); high resistance to inhibition by nicotinamide
KM: 0.52 mM for NAD+ (NAD(P)ase I)
Specific activity: 409 µmol/min/mg (NAD(P)ase II); 662 µmol/min/mg (NAD(P)ase I)
Molecular weight: 45000 Da (NAD(P)ase II, gel filtration); 50000 Da (NAD(P)ase I, gel filtration)
pH optimum: 5.5
Temperature optimum: 50 °C
pH stability: 3-11 (25°C, 10 min, stable)
Thermal stability: 37 °C (5 min, 20% loss of activity); 50 °C (5 min, complete inactivation)
Purification: NAD(P)ase I and II

Mather, I.H.; Knight, M. A heat-stable nicotinamide-adenine dinucleotide glycohydrolase from Pseudomonas putida KB1. Partial purification and some properties of the enzyme and an inhibitory protein (1972), Biochem. J., 129, 141-152.
Organisms: Pseudomonas putida KB1
Substrates and products: beta-NAD+ + H2O -> ? (beta-NAD+ and NADP+ are hydrolyzed at equal rates); NADP+ + H2O -> nicotinamide + ADPribose-phosphate; nicotinamide-hypoxanthine dinucleotide + H2O -> ?; nicotinamide-hypoxanthine dinucleotide phosphate + H2O -> ?; thio-NAD+ + H2O -> ?
Inhibitors (-): NADase inhibitor from Pseudomonas putida KB1
KM: 0.25 mM for thio-NAD+; 0.51 mM for nicotinamide-hypoxanthine dinucleotide phosphate; 0.66 mM for NADP+; 0.85 mM for NAD+; 1.44 mM for nicotinamide-hypoxanthine dinucleotide
Molecular weight: 23500 Da (gel filtration)
pH optimum: 5-10 (citrate buffer, activity is essentially unchanged); 6-10 (phosphate buffer, activity is essentially unchanged)
Temperature optimum: 40 °C
pH stability: 1-10 (5 min, 50 mM citrate, stable); 4-5 (5 min, less than 10% loss of activity)
Thermal stability: 100 °C (60% loss of activity after 30 min, 80% loss of activity after 1 h)
Storage: -20°C, stable for several weeks; 4°C, 0.1 M Tris-HCl buffer, pH 7.0, 50% loss of activity
Purification: partial

Broeker, M.; Schindelmeiser, J.; Pape, H. A nicotinamide adenine dinucleotide (phosphate) glycohydrolase [NAD(P)ase, EC 3.2.2.6] from Streptomyces griseus (1979), FEMS Microbiol. Lett., 6, 245-247.
Organisms: Streptomyces griseus
Substrates and products: NAD+ + H2O -> ADP-D-ribose + nicotinamide; NADP+ + H2O -> nicotinamide + ADPribose-phosphate
Inhibitors (-): HClO4 (5%, 2°C, 10 min, 60% loss of the original activity)
KM: 0.65 mM for NADP+; 1.33 mM for NAD+
Molecular weight: 1600000 Da (gel filtration)
pH optimum: 5.5-8
Temperature optimum: 56 °C
Thermal stability: 60 °C (rapid loss of activity above)
Purification: partial

Jorge, J.A.; Terenzi, H.F. Carbon source regulation of nicotinamide adenine dinucleotide (phosphate) glycohydrolase in Neurospora crassa: induction and repression of enzyme synthesis (1984), J. Gen. Microbiol., 130, 1563-1568.
Organisms: Neurospora crassa
Natural substrates and products: enzyme may be induced by presence of protein in the culture medium. Low concentrations of sucrose or glucose, 0.1%, casamino acids or some amino acids such as Met, Cys, Phe and Trp strongly repress enzyme synthesis
Substrates and products: NAD+ -> cyclic ADP-ribose + nicotinamide
Source tissue: mycelium

Skala, H.; Lenoir, G.M.; Pichard, A.L.; Vuillaume, M.; Dreyfus, J.C. Elevated NAD(P) glycohydrolase activity: a possible enzymatic marker for malignancy in Burkitt's lymphoma cells (1982), Blood, 60, 912-917.
Organisms: Homo sapiens
Source tissue: Burkitt lymphoma cell (activity is 4times higher in Burkitt's lymphoma-derived cell lines than in nonmalignant control lines)

Artman, M.; Frankl, G. Nicotinamide adenine dinucleotide and nicotinamide adenine dinucleotide phosphate splitting enzyme(s) of sheep and rabbit erythrocytes: their effect on the growth of Haemophilus (1982), Can. J. Microbiol., 28, 696-702.
Organisms: Oryctolagus cuniculus, Ovis aries
Substrates and products: NADP+ + H2O -> nicotinamide + ADPribose-phosphate [Ovis aries]
Source tissue: erythrocyte [Oryctolagus cuniculus, Ovis aries]

Orsomando, G.; Polzonetti, V.; Natalini, P. NAD(P)+-glycohydrolase from human spleen: a multicatalytic enzyme (2000), Comp. Biochem. Physiol. B, 126, 89-98.
Organisms: Homo sapiens
Reaction and mechanism: NAD+ + H2O = ADP-D-ribose + nicotinamide + H+ (also catalyses transfer of ADP-ribose(P) residues)
Natural substrates and products: enzyme is involved in the regulation of intracellular concentration of adenosine diphosphoribose
Substrates and products: 3-acetylpyridine + adenosine diphosphoribose -> 3-acetylpyridine adenine dinucleotide + phosphate (transglycosylation activity, very poor hydrolytic activity with this substrate); 3-acetylpyridine adenine dinucleotide + H2O -> ?; 3-acetylpyridine hypoxanthine dinucleotide + H2O -> ? (low activity); 3-pyridine adenine dinucleotide + H2O -> ?; 3-pyridinealdehyde hypoxanthine dinucleotide + H2O -> ?; 3-pyridinealdehyde hypoxanthine dinucleotide + H2O -> ? (60% activity compared to the activity with NAD+); cyclic ADP-ribose + H2O -> ?; cyclic ADP-ribose + H2O -> adenosine diphosphoribose + ? (i.e. ADPR activity); epsilon-NAD+ + H2O -> ?; epsilon-NADP+ + H2O -> ?; enzyme is multicatalytic, it also catalyzes the synthesis of cyclic ADP-ribose from NAD+ and the hydrolysis to adenosine diphosphoribose; NAD+ -> cyclic ADP-ribose + nicotinamide; NAD+ + ? -> cyclic ADP-ribose + ? (i.e. cADPR activity); NAD+ + H2O -> ADP-ribose + nicotinamide; NADP+ + H2O -> nicotinamide + ADPribose-phosphate; NADP+ + H2O -> ADP-ribose-P + nicotinamide (80% activity compared to the activity with NAD+); NGD+ + H2O -> GDP-ribose + nicotinamide (as effective as substrate as NAD+); nicotinamide 1,N6-ethenoadenine dinucleotide + H2O -> ? (i.e. epsilonNAD+, used for a fluorometric assay); nicotinamide guanine dinucleotide + H2O -> ?; nicotinamide-hypoxanthine dinucleotide + H2O -> ?; thio-NAD+ + H2O -> ?
Metals and ions: Ag+ (50% inhibition of NADase and 300% activation of adenosine diphosphate cyclase); Ag+ (at 2 mM 50% inhibition of NADase activity and 300% activation of ADPR activity); Cu2+ (stimulation of cADPR activity); no effects by K+, Cd2+, Fe2+, Fe3+, and Mn2+
Inhibitors (-): Ag+ (50% inhibition of NADase and 300% activation of adenosine diphosphate cyclase; at 2 mM 50% inhibition of NADase activity and 300% activation of cADPR activity); Cr3+ (inhibition of NADase and adenosine diphosphate cyclase); Hg2+ (complete inhibition at 2 mM; inhibition of NADase and adenosine diphosphate cyclase); Pb2+ (complete inhibition at 2 mM; inhibition of NADase and adenosine diphosphate cyclase); SDS; Sn2+ (complete inhibition at 2 mM; inhibition of NADase and adenosine diphosphate cyclase); Zn2+ (inhibition of NADase and adenosine diphosphate cyclase)
KM: 0.026 mM for NAD+; 0.026 mM for NAD+ (pH 7.0, 28°C); 0.033 mM for epsilonNAD+; 0.033 mM for nicotinamide 1,N6-ethenoadenine dinucleotide (pH 7.0, 28°C)
Specific activity: 0.02 µmol/min/mg (partially purified enzyme, ADPR activity); 0.113 µmol/min/mg (partially purified enzyme, cADPR activity); 2.205 µmol/min/mg (partially purified enzyme, NADase activity)
Localisation: membrane; microsome
Source tissue: spleen
Subunits: oligomer (x * 45000, SDS-PAGE)
Molecular weight: native enzyme shows high molecular weight and elutes in the void volumes from a Superose 12 gel filtration column; 45000 Da
pH optimum: 7; 7 (NADase activity)
pH range: 4.5-9.5
Temperature optimum: 38 °C
Temperature range: 38-50 °C (inactive above 50°C)
pI: 4.9 (isoelectric focusing)
Thermal stability: 38 °C (half-life: about 1 day)
Stability: 50% inactivation at 2 M urea; SDS, even at micromolar concentration, leads to complete inactivation of the enzyme
Storage: 20°C, lyophilized enzyme, 90% remaining activity after 6 months; 4°C to -196°C, 10 mM Tris-HCl, pH 8.0, 0.1% Triton X-100, at least 1 month, stable; 4°C, -20°C, -80°C or -196°C, pH 8.0, 0.1% Triton X-100, 10 mM Tris-HCl, stable for at least 1 month
Purification: partial; partially from spleen microsomal membranes after solubilization with Triton X-100, chromatography methods, 133fold
Renaturation: 80% renaturation of urea and SDS denatured enzyme by treatment with Triton X-100 in a 20:1 v/w ratio with SDS
Names used: NAD(P)+-glycohydrolase; NADase

Berthelier, V.; Tixier, J.M.; Muller-Steffner, H.; Schuber, F.; Deterre, P. Human CD38 is an authentic NAD(P)+ glycohydrolase (1998), Biochem. J., 330, 1383-1390.
Organisms: Homo sapiens
Substrates and products: 3-acetylpyridine adenine dinucleotide + H2O -> ?; alpha-NAD+ + H2O -> ?; beta-NAD+ + H2O -> ?; cyclic ADP-ribose + H2O -> ?; epsilon-NAD+ + H2O -> ?; epsilon-NADP+ + H2O -> ?; the formation of an enzyme-ADP-ribosyl intermediary complex is common to all reaction pathways; NADP+ + H2O -> nicotinamide + ADPribose-phosphate; nicotinamide guanine dinucleotide + H2O -> ?
Inhibitors (-): ADP-ribose
KM: 0.0016 mM for nicotinamide guanine dinucleotide; 0.007 mM for epsilon-NAD+; 0.046 mM for beta-NAD+; 0.065 mM for NADP+; 0.224 mM for cyclic ADP-ribose; 0.851 mM for 3-acetylpyridine adenine dinucleotide
Source tissue: leukocyte (the enzyme is the leucocyte antigen CD38)

Chini, E.N.; Dousa, T.P. Enzymatic synthesis and degradation of nicotinate adenine dinucleotide phosphate (NAADP), a Ca2+-releasing agonist, in rat tissues (1995), Biochem. Biophys. Res. Commun., 209, 167-174.
Organisms: Rattus norvegicus
Substrates and products: synthesis of nicotinate adenine dinucleotide phosphate by exchange of nicotinamide for nicotinic acid
Source tissue: brain; heart; liver; spleen

Kellenberger, E.; Kuhn, I.; Schuber, F.; Muller-Steffner, H. Flavonoids as inhibitors of human CD38 (2011), Bioorg. Med. Chem. Lett., 21, 3939-3942.
Organisms: Homo sapiens
Substrates and products: 1,N6-etheno NAD+ + H2O -> epsilon-ADP-ribose + nicotinamide + H+; CD38 is a multifunctional enzyme catalyzing the conversion of NAD(P)+ to three metabolites (cyclic ADP-ribose, nicotinic acid adenine dinucleotide phosphate and ADP-ribose)
Inhibitors (-): 5,7-dihydroxy-2-(3-hydroxy-4-methoxyphenyl)chromenium; cyanidin; delphinidin; fisetinidin; kuromanin; luteolin; luteolinidin; malvidin; not inhibited by rac-taxifolin, rac-catechin, piceatannol, and trans-resveratrol; myricetin; pelargonidin; peonidin; petunidin; quercetagetin; quercetagetinidin; quercetin; robinetin
IC50: 0.006 mM for luteolinidin (at 37°C in 10 mM potassium phosphate buffer, pH 7.4, containing 0.05% (w/v) emulphogene); 0.0063 mM for kuromanin (at 37°C in 10 mM potassium phosphate buffer, pH 7.4, containing 0.05% (w/v) emulphogene); 0.0082 mM for luteolin (at 37°C in 10 mM potassium phosphate buffer, pH 7.4, containing 0.05% (w/v) emulphogene); 0.0142 mM for quercetagetinidin (at 37°C in 10 mM potassium phosphate buffer, pH 7.4, containing 0.05% (w/v) emulphogene); 0.0146 mM for delphinidin (at 37°C in 10 mM potassium phosphate buffer, pH 7.4, containing 0.05% (w/v) emulphogene); 0.0163 mM for pelargonidin (at 37°C in 10 mM potassium phosphate buffer, pH 7.4, containing 0.05% (w/v) emulphogene); 0.017 mM for malvidin (at 37°C in 10 mM potassium phosphate buffer, pH 7.4, containing 0.05% (w/v) emulphogene); 0.0209 mM for peonidin (at 37°C in 10 mM potassium phosphate buffer, pH 7.4, containing 0.05% (w/v) emulphogene); 0.0218 mM for cyanidin (at 37°C in 10 mM potassium phosphate buffer, pH 7.4, containing 0.05% (w/v) emulphogene); 0.0248 mM for myricetin (at 37°C in 10 mM potassium phosphate buffer, pH 7.4, containing 0.05% (w/v) emulphogene); 0.0321 mM for 5,7-dihydroxy-2-(3-hydroxy-4-methoxyphenyl)chromenium (at 37°C in 10 mM potassium phosphate buffer, pH 7.4, containing 0.05% (w/v) emulphogene); 0.0379 mM for quercetin (at 37°C in 10 mM potassium phosphate buffer, pH 7.4, containing 0.05% (w/v) emulphogene); 0.0379 mM for robinetin (at 37°C in 10 mM potassium phosphate buffer, pH 7.4, containing 0.05% (w/v) emulphogene); 0.0392 mM for petunidin (at 37°C in 10 mM potassium phosphate buffer, pH 7.4, containing 0.05% (w/v) emulphogene); 0.0486 mM for quercetagetin (at 37°C in 10 mM potassium phosphate buffer, pH 7.4, containing 0.05% (w/v) emulphogene); 0.0703 mM for fisetinidin (at 37°C in 10 mM potassium phosphate buffer, pH 7.4, containing 0.05% (w/v) emulphogene)
Cloning: the soluble ecto-domain of human CD38 is expressed in Pichia pastoris
Names used: CD38; NAD(P) nucleosidase

Congleton, J.; Jiang, H.; Malavasi, F.; Lin, H.; Yen, A. ATRA-induced HL-60 myeloid leukemia cell differentiation depends on the CD38 cytosolic tail needed for membrane localization, but CD38 enzymatic activity is unnecessary (2011), Exp. Cell Res., 317, 910-919.
Organisms: Homo sapiens
Substrates and products: NGD+ + H2O -> cyclic GDP-ribose
Inhibitors (-): arabinosyl 2'-fluoro-2'-deoxy-NAD (suicide substrate that inhibits CD38 ectoenzyme activity)
Function: physiological function (leukocyte antigen CD38 expression is an early marker of all-trans retinoic acid-stimulated differentiation in the leukemic cell line HL-60 where CD38 promotes induced myeloid maturation when overexpressed. The ability of CD38 to propel all-trans retinoic acid-induced myeloid differentiation and G1/0 arrest is unimpaired by loss of its ectoenzymeactivity)
Expression: up-regulated (0.001 mM ATRA induces CD38 expression)
Localisation: membrane (CD38 is a type II membrane protein with an extracellular C-terminal enzymatic domain with NADase/NADPase and ADPR cyclase activity and a short cytoplasmic N-terminal tail)
Source tissue: HL-60 cell
Variants: E226Q (the mutation cripples enzymatic activity)
Names used: ADP-ribosyl cyclase; ADPR cyclase; CD38

Lee, H.C. Cyclic ADP-ribose and NAADP: fraternal twin messengers for calcium signaling (2011), Sci. China Life Sci., 54, 699-711.
Organisms: Mus musculus
Substrates and products: cyclic ADP-ribose + H2O -> ADP-ribose; NAD+ + H2O -> cyclic ADP-ribose + nicotinamide + H+ (the cyclization and hydrolysis of NAD(P)+ occur optimally at physiological pH); NADP+ + nicotinic acid -> nicotinic acid adenine dinucleotide phosphate (this reaction occurs only in acidic pH)
Function: malfunction (CD38 knockout mice manifest multiple defects relating to Ca2+ signaling, including that of insulin secretion, hormonal signaling in pancreatic acinar cells, migration of dendritic cell precursors, bone resorption, airway responsiveness, alpha-adrenoceptor signaling in aorta, cardiac hypertrophy, susceptibility to bacterial infection, as well as social behavior in mice through modulation of oxytocin secretion)
Localisation: membrane
Source tissue: lymphocyte
Names used: CD38

Jiang, H.; Sherwood, R.; Zhang, S.; Zhu, X.; Liu, Q.; Graeff, R.; Kriksunov, I.A.; Lee, H.C.; Hao, Q.; Lin, H. Identification of ADP-ribosylation sites of CD38 mutants by precursor ion scanning mass spectrometry (2013), Anal. Biochem., 433, 218-226.
Organisms: Homo sapiens
Protein: CD38 (P28907)
Reaction and mechanism: NAD+ + H2O = ADP-D-ribose + nicotinamide + H+ (reaction mechanism, overview)
Natural substrates and products: NAD+ + H2O -> ADP-D-ribose + nicotinamide (via a stepwise reaction mechanism)
Function: D226/Q226 and K129 residues of the two CD38 enzyme are the ADP-ribosylation sites. 6-Alkyne-F-araNAD, 6-alkyne-NAD, and Rh-N3 are used in the labeling reactions of CD38 wild-type and mutants, overview
Post-translational modification: glycoprotein (N-glycosylation sites are N100, N164, N209, and N219)
Variants: E226D (site-directed mutagenesis, catalytic mutant); E226Q (site-directed mutagenesis, catalytic mutant); N100D (site-directed mutagenesis, N-glycoylation at the site is abolished); N164D (site-directed mutagenesis, N-glycoylation at the site is abolished); N209D (site-directed mutagenesis, N-glycoylation at the site is abolished); N219D (site-directed mutagenesis, N-glycoylation at the site is abolished)
pH optimum: 7.4 (assay at)
Temperature optimum: 25 °C (assay at)
Names used: CD38

Kwong, A.; Chen, Z.; Zhang, H.; Leung, F.; Lam, C.; Ting, K.; Zhang, L.; Hao, Q.; Zhang, L.; Lee, H. Catalysis-based inhibitors of the calcium signaling function of CD38 (2012), Biochemistry, 51, 555-564.
Organisms: Homo sapiens, Mus musculus, Rattus norvegicus
Protein: CD38 (P28907) [Homo sapiens]; Cd38 (P56528) [Mus musculus]
Natural substrates and products: cyclic ADP-ribose + H2O -> ADP-D-ribose [Rattus norvegicus, Homo sapiens, Mus musculus]; NAD+ -> cyclic ADP-ribose + nicotinamide [Rattus norvegicus, Homo sapiens, Mus musculus]; NAD+ + H2O -> ADP-D-ribose + nicotinamide (overall reaction) [Rattus norvegicus, Homo sapiens, Mus musculus]
Inhibitors (-): 1-[2-azido-2-deoxy-5-O-phosphono-D-threo-pentofuranosyl]-3-carbamoylpyridinium (inhibition of the NADase activity) [Homo sapiens, Mus musculus, Rattus norvegicus]; 1-[5-O-[(benzyloxy)(hydroxy)phosphoryl]-2-deoxy-2-fluoro-L-erythro-pentofuranosyl]-3-carbamoylpyridinium (inhibition of the NADase activity) [Homo sapiens, Mus musculus, Rattus norvegicus]; 1-[5-O-[butoxy(hydroxy)phosphoryl]-2-deoxy-2-fluoro-D-threo-pentofuranosyl]-3-carbamoylpyridinium (inhibition of the NADase activity) [Homo sapiens, Mus musculus, Rattus norvegicus]; 3-carbamoyl-1-[2-chloro-2-deoxy-5-O-phosphono-D-threo-pentofuranosyl]pyridinium (inhibition of the NADase activity) [Homo sapiens, Mus musculus, Rattus norvegicus]; 3-carbamoyl-1-[2-deoxy-2-fluoro-5-O-phosphono-D-threo-pentofuranosyl]pyridinium (inhibition of the NADase activity) [Homo sapiens, Mus musculus, Rattus norvegicus]; 3-carbamoyl-1-[2-deoxy-2-fluoro-5-O-phosphono-L-threo-pentofuranosyl]pyridinium (inhibition of the NADase activity) [Homo sapiens, Mus musculus, Rattus norvegicus]; 3-carbamoyl-1-[2-deoxy-2-fluoro-5-O-thiophosphono-L-erythro-pentofuranosyl]pyridinium (inhibition of the NADase activity) [Homo sapiens, Mus musculus, Rattus norvegicus]; 3-carbamoyl-1-[2-deoxy-2-fluoro-5-O-[(hexyloxy)(hydroxy)phosphoryl]-D-threo-pentofuranosyl]pyridinium (inhibition of the NADase activity) [Homo sapiens, Mus musculus, Rattus norvegicus]; 3-carbamoyl-1-[2-deoxy-2-fluoro-5-O-[hydroxy(2-phenylethoxy)phosphoryl]-L-erythro-pentofuranosyl]pyridinium (inhibition of the NADase activity) [Homo sapiens, Mus musculus, Rattus norvegicus]; 3-carbamoyl-1-[2-deoxy-2-fluoro-D-threo-pentofuranosyl]pyridinium (inhibition of the NADase activity) [Homo sapiens, Mus musculus, Rattus norvegicus]; 3-carbamoyl-1-[2-deoxy-5-O-(diethoxyphosphoryl)-2-fluoro-D-threo-pentofuranosyl]pyridinium (inhibition of the NADase activity) [Homo sapiens, Mus musculus, Rattus norvegicus]; 3-carbamoyl-1-[2-deoxy-5-O-[(ethenyloxy)(propoxy)phosphoryl]-2-fluoro-D-threo-pentofuranosyl]pyridinium (inhibition of the NADase activity) [Homo sapiens, Mus musculus, Rattus norvegicus]; 3-carbamoyl-1-[3-deoxy-3-fluoro-5-O-phosphono-L-threo-pentofuranosyl]pyridinium (inhibition of the NADase activity) [Homo sapiens, Mus musculus, Rattus norvegicus]; arabinosyl-2'-fluoro-2'-deoxynicotinamide mononucleotide (inhibition of the NADase activity) [Homo sapiens, Mus musculus, Rattus norvegicus]
Function: malfunction (ablation of the CD38 gene in mice causes multiple physiological defects, including impaired oxytocin release, that result in altered social behavior) [Rattus norvegicus, Homo sapiens, Mus musculus]; structure-function relationship anaysis, overview. Covalent intermediates are formed with the catalytic residue, Glu226 [Rattus norvegicus, Homo sapiens, Mus musculus]; physiological function (the enzyme is a signaling enzyme responsible for catalyzing the synthesis of cyclic ADP ribose (cADPR) and nicotinic acid adenine dinucleotide phosphate, both are universal Ca2+ messenger molecules) [Rattus norvegicus, Homo sapiens, Mus musculus]
Source tissue: brain [Mus musculus]; HL-60 cell [Homo sapiens]; mesenteric artery [Rattus norvegicus]; ventricular zone [Rattus norvegicus]
pH optimum: 7.4 (assay at) [Rattus norvegicus, Homo sapiens, Mus musculus]
Temperature optimum: 37 °C (assay at) [Rattus norvegicus, Homo sapiens, Mus musculus]
Crystal structure: enzyme in complex with inhibitors, hanging drop vapor diffusion method, mixing of 10 mg/ml protein in 20 mM HEPES with 5 mm ligands, with reservoir solution containing 0.1 M sodium acetate, pH 4.0, 0.2 M ammonium acetate, 3% 2-propanol, and 15% PEG 10000, X-ray diffraction structure determination and analysis, molecular replacement [Mus musculus]
Names used: CD38 [Rattus norvegicus, Homo sapiens, Mus musculus]

Kuhn, I.; Kellenberger, E.; Cakir-Kiefer, C.; Muller-Steffner, H.; Schuber, F. Probing the catalytic mechanism of bovine CD38/NAD+ glycohydrolase by site directed mutagenesis of key active site residues (2014), Biochim. Biophys. Acta, 1844, 1317-1331.
Organisms: Bos taurus
Protein: CD38 (Q9TTF5)
Reaction and mechanism: NAD+ + H2O = ADP-D-ribose + nicotinamide + H+ (substrate binding with a crucial role of Glu218, which orients the substrate for cleavage by interacting with the N-ribosyl 2'-OH group of NAD+, stepwise ordered uni-bi kinetic mechanism, overview. Residues Trp118, Glu138, Asp147, Trp181 stabilize the ribooxocarbenium ion-like transition state mostly by electrostatic interactions)
Natural substrates and products: NAD+ + H2O -> ADP-D-ribose + nicotinamide (bovine CD38/NAD+ glycohydrolase catalyzes the hydrolysis of NAD+ to nicotinamide and ADP-ribose and the formation of cyclic ADP-ribose via a stepwise reaction mechanism)
Substrates and products: selectivity in favor of methanolysis by wild-type enzyme and mutant E138A. 1'-Azido ADP-ribose is the reaction product obtained in the presence of azide. the ADP-ribosyl cyclase activity of wild-type bCD38 isminimal; NAD+ + H2O -> ADP-D-ribose + nicotinamide (via a stepwise reaction mechanism)
Inhibitors (-): 1,N6-etheno NAD+; 2'-deoxy-2'-beta-D-fluoroarabinofuranoside NAD+; 2'-deoxy-2'-beta-D-fluororibofuranoside NAD+ (non-covalent complex of the inhibitor formed with enzyme mutant E218Q, PDB ID: 3ghh, and with wild-type enzyme, PDB ID: 3kou); 3-aminopyridine; Isonicotinic acid hydrazide; nicotinamide (inhibition involves enzyme residue Trp181); Pyridine (non-competitive inhibition of mutant E218A by pyridine)
KM: 0.0171 mM for NAD+ (recombinant wild-type enzyme, pH 7.4, 37°C); 0.0175 mM for NAD+ (recombinant mutant D147A, pH 7.4, 37°C); 0.0189 mM for NAD+ (recombinant mutant W118A, pH 7.4, 37°C); 0.0215 mM for NAD+ (recombinant mutant W181F, pH 7.4, 37°C); 0.0247 mM for NAD+ (recombinant mutant E218Q, pH 7.4, 37°C); 0.0276 mM for NAD+ (recombinant mutant E138A, pH 7.4, 37°C); 0.028 mM for NAD+ (recombinant mutant E218A, pH 7.4, 37°C); 0.0289 mM for NAD+ (recombinant mutant W118H, pH 7.4, 37°C); 0.0295 mM for NAD+ (recombinant mutant E138Q, pH 7.4, 37°C); 0.0297 mM for NAD+ (recombinant mutant W118A/W181A, pH 7.4, 37°C); 0.036 mM for NAD+ (recombinant mutant W118F, pH 7.4, 37°C); 0.0453 mM for NAD+ (recombinant mutant W181A, pH 7.4, 37°C)
kcat: 0.0155 s-1 for NAD+ (recombinant mutant E218A, pH 7.4, 37°C); 0.016 s-1 for NAD+ (recombinant mutant W118A/W181A, pH 7.4, 37°C); 0.03 s-1 for NAD+ (recombinant mutant E218Q, pH 7.4, 37°C); 0.122 s-1 for NAD+ (recombinant mutant W118A, pH 7.4, 37°C); 0.49 s-1 for NAD+ (recombinant mutant W181A, pH 7.4, 37°C); 0.81 s-1 for NAD+ (recombinant mutant E138A, pH 7.4, 37°C); 3.5 s-1 for NAD+ (recombinant mutant D147A, pH 7.4, 37°C); 6.64 s-1 for NAD+ (recombinant mutant E138Q, pH 7.4, 37°C); 7.8 s-1 for NAD+ (recombinant mutant W181F, pH 7.4, 37°C); 10.36 s-1 for NAD+ (recombinant mutant W118F, pH 7.4, 37°C); 18.37 s-1 for NAD+ (recombinant mutant W118H, pH 7.4, 37°C); 57.9 s-1 for NAD+ (recombinant wild-type enzyme, pH 7.4, 37°C)
kcat/KM: 0.54 mM-1 s-1 for NAD+ (recombinant mutant W118A/W181A, pH 7.4, 37°C); 0.55 mM-1 s-1 for NAD+ (recombinant mutant E218A, pH 7.4, 37°C); 1.21 mM-1 s-1 for NAD+ (recombinant mutant E218Q, pH 7.4, 37°C); 6.4 mM-1 s-1 for NAD+ (recombinant mutant W118A, pH 7.4, 37°C); 10.8 mM-1 s-1 for NAD+ (recombinant mutant W181A, pH 7.4, 37°C); 29.3 mM-1 s-1 for NAD+ (recombinant mutant E138A, pH 7.4, 37°C); 200 mM-1 s-1 for NAD+ (recombinant mutant D147A, pH 7.4, 37°C); 220 mM-1 s-1 for NAD+ (recombinant mutant E138Q, pH 7.4, 37°C); 290 mM-1 s-1 for NAD+ (recombinant mutant W118F, pH 7.4, 37°C); 360 mM-1 s-1 for NAD+ (recombinant mutant W181F, pH 7.4, 37°C); 630 mM-1 s-1 for NAD+ (recombinant mutant W118H, pH 7.4, 37°C); 3380 mM-1 s-1 for NAD+ (recombinant wild-type enzyme, pH 7.4, 37°C)
Function: structure-function analysis, overview. The enzyme catalyzes the formation of beta-1'-O-methyl ADP-ribose in presence of methanol, solvolysis does not affect the overall turnover rate of NAD+ by the wild-type enzyme. Precise role of key conserved active site residues Trp118, Glu138, Asp147, Trp181 and Glu218, effects of experiments with neutral (methanol) and ionic (azide, formate) nucleophiles. Binding of 2'-fluorinated analogs of NAD+ and trappping of the reaction intermediate, detailed overview. Catalytic residue Glu138 is part of the TLEDTL signature domain, Asp147 is a highly conserved residue in the enzyme and is important for the catalytic parameters. Cooperative contribution of Trp118 and Trp181 to catalysis
Variants: D147A (site-directed mutagenesis, the mutant shows a decrease in activity compared to the wild-type enzyme); E138A (site-directed mutagenesis, the mutation causes a modest increase in the rate of NAD+ transformation which is proportional to its concentration. At 4.0 M, the rate increase is about 1.2fold and the formation of beta-1'-O-methyl ADP-ribose amounts to about 80% of the total reaction products. The observed selectivity in favor of methanolysis is similar to that of wild-type enzyme. The ADP-ribosyl cyclase activity of E138A mutant is more affected by the competing nucleophile, i.e. formation of ADP-ribose and cADPR are reduced by 75% and 90% respectively at 4.0 M methanol, the mutant shows an increase in ADP cyclization and higly reduced overall activity compared to the wild-type enzyme); E138Q (site-directed mutagenesis, in the presence of methanol, mutant E138Q efficiently catalyzes the formation of beta-1'-O-methyl ADP-ribose. But in contrast with mutant E138A, and like the wild-type enzyme, solvolysis does not affect the overall turnover rate of NAD+ indicating that the formation of the E.ADP-ribosyl intermediate is still rate limiting); E218A (site-directed mutagenesis, the mutant shows a decrease in activity compared to the wild-type enzyme); E218Q (site-directed mutagenesis, the mutant shows a decrease in activity compared to the wild-type enzyme); W118A (site-directed mutagenesis, the mutant shows a decrease of the catalytic rate compared to the wild-type enzyme); W118A/W181A (site-directed mutagenesis, the mutant shows a decrease of the catalytic rate which is 16fold lower than the product of the effects of the two single mutations); W118F (site-directed mutagenesis, the mutant shows a decrease in activity compared to the wild-type enzyme); W118H (site-directed mutagenesis, the mutant shows a decrease in activity compared to the wild-type enzyme); W181A (site-directed mutagenesis, the mutant shows a decrease of the catalytic rate and a reduced sensitivity to nicotinamide inhibition compared to the wild-type enzyme); W181F (site-directed mutagenesis, the mutant shows a decrease in activity and an increase in ADP cyclization compared to the wild-type enzyme)
pH optimum: 7.4 (assay at)
Temperature optimum: 37 °C (assay at)
Names used: bCD38; CD38/NAD+ glycohydrolase

Ma, Y.; Cao, W.; Wang, L.; Jiang, J.; Nie, H.; Wang, B.; Wei, X.; Ying, W. Basal CD38/cyclic ADP-ribose-dependent signaling mediates ATP release and survival of microglia by modulating connexin 43 hemichannels (2014), Glia, 62, 943-955.
Organisms: Mus musculus
Protein: Cd38 (P56528)
Natural substrates and products: cyclic ADP-ribose + H2O -> ADP-D-ribose; CD38 is a NAD+-dependent, multifunctional ectoenzyme that cannot only generate cyclic ADP-ribose from NAD+ but also hydrolyze cyclic ADP-ribose to ADP-ribose and transport cyclic ADP-ribose into cells; NAD+ -> cyclic ADP-ribose + nicotinamide; NAD+ + H2O -> ADP-D-ribose + nicotinamide (overall reaction)
Function: malfunction (CD38 reductions lead to microglial apoptosis. inhibition of CD38/cADPR-dependent signaling by CD38 silencing or 8-bromo-cADPR, a ryanodine receptor antagonist, produced significant ATP release from BV2 microglia. Cx43 small interfering RNA and Cx43 hemichannel blocker 18-alpha-glycyrrhetinic acid completely prevented the CD38 silencing or 8-bromo-cADPR-induced ATP release. Prevention of the ATP release might also be due to P2X7 receptor antagonists. Key role of ATP release in the microglial apoptosis induced by decreased CD38/cADPR-dependent signaling, overview); physiological function (CD38 is an ectoenzyme that consumes NAD+ to produce cyclic ADP-ribose, a potent agonist of ryanodine receptors. Basal CD38/cyclic ADP-ribose-dependent signaling plays a key role in ATP release, which mediates basal survival of microglia, overview)
Source tissue: astrocyte; brain; BV-2 cell; microglia (primary microglial cultures as cellular models)
pH optimum: 7.4 (assay at)
Temperature optimum: 37 °C (assay at)
Names used: CD38

Shrimp, J.H.; Hu, J.; Dong, M.; Wang, B.S.; MacDonald, R.; Jiang, H.; Hao, Q.; Yen, A.; Lin, H. Revealing CD38 cellular localization using a cell permeable, mechanism-based fluorescent small-molecule probe (2014), J. Am. Chem. Soc., 136, 5656-5663.
Organisms: Homo sapiens
Protein: CD38 (P28907)
Natural substrates and products: cyclic ADP-ribose + H2O -> ADP-D-ribose; NAD+ -> cyclic ADP-ribose + nicotinamide; NAD+ + H2O -> ADP-D-ribose + nicotinamide (overall reaction)
Function: physiological function (CD38 is an NAD+-metabolizing enzyme in mammals, a type II transmembrane protein that converts NAD+ primarily to adenosine diphosphate ribose and a small amount of cyclic adenosine diphosphate ribose. The major enzymatic function of the enzyme is to hydrolyze extracellular rather than intracellular NAD+)
Expression: up-regulated (enzyme induction by retinoic acid in HL-60 cells)
Localisation: membrane (CD38 is a type II transmembrane protein); plasma membrane (CD38 is predominately on the plasma membrane of Raji and retinoic acid-treated HL-60 cells)
Source tissue: HL-60 cell (the enzymeis induced by retinoic acid, no activity in untreated cells); no enzyme expression in K-562 cells
Variants: E226D (site-directed mutagenesis, inactive catalytic site mutant); E226Q (site-directed mutagenesis, inactive catalytic site mutant)
pH optimum: 7.4 (assay at)
Temperature optimum: 37 °C (assay at)
Names used: CD38